Regulation of mitochondrion organization enabled by mpv17 Drer
Organism: Danio rerio
Type: Gene Ontology causal activity model
Gene products: mpv17

Activities:
1. activity of mpv17 [mutant phenotype: PMID 34537814]
   is causally upstream of or within regulation of triglyceride metabolic process [mutant phenotype: PMID 34537814]

2. activity of mpv17 [mutant phenotype: PMID 34537814]
   is causally upstream of or within regulation of skeletal muscle fiber development [mutant phenotype: PMID 34537814]

3. activity of mpv17 [mutant phenotype: PMID 34537814]
   is causally upstream of or within liver development [mutant phenotype: PMID 34537814]

4. activity of mpv17 [mutant phenotype: PMID 34537814]
   is causally upstream of or within regulation of mitochondrion organization [mutant phenotype: PMID 34537814]

5. activity of mpv17 [mutant phenotype: PMID 34537814]
   is causally upstream of or within developmental pigmentation [mutant phenotype: PMID 34537814]